Reaction: glutathione (MNXM490899) + (2S)-3-hydroxy-1-(4-hydroxy-3-methoxyphenyl)-2-(2-methoxyphenoxy)propan-1-one (MNXM7906) = guaiacol (MNXM731226) + (2S)-2-(glutathion-S-yl)-3-hydroxy-1-(4-hydroxy-3-methoxyphenyl)propan-1-one (MNXM7890)
Mass and charge balanced.
Compounds:
- glutathione (MNXM490899; chebi:57925), C10H16N3O6S, charge -1, SMILES [NH3+][C@@H](CCC(=O)N[C@@H](CS)C(=O)NCC(=O)[O-])C(=O)[O-]
- (2S)-3-hydroxy-1-(4-hydroxy-3-methoxyphenyl)-2-(2-methoxyphenoxy)propan-1-one (MNXM7906; metacycM:CPD-11871), C17H18O6, charge 0, SMILES COC1=C(O)C=CC(C(=O)[C@H](CO)OC2=C(OC)C=CC=C2)=C1
- guaiacol (MNXM731226; chebi:28591), C7H8O2, charge 0, SMILES COC1=CC=CC=C1O
- (2S)-2-(glutathion-S-yl)-3-hydroxy-1-(4-hydroxy-3-methoxyphenyl)propan-1-one (MNXM7890; metacycM:CPD-11866), C20H26N3O10S, charge -1, SMILES COC1=C(O)C=CC(C(=O)[C@H](CO)SC[C@H](NC(=O)CC[C@H]([NH3+])C(=O)[O-])C(=O)NCC(=O)[O-])=C1

The same reaction in each source database:
- MetaCyc: (2S)-3-hydroxy-1-(4-hydroxy-3-methoxyphenyl)-2-(2-methoxyphenoxy)propan-1-one + glutathione => (2S)-2-(glutathion-S-yl)-3-hydroxy-1-(4-hydroxy-3-methoxyphenyl)propan-1-one + guaiacol
- ModelSEED: GSH + (+)-(betaS)-MPHPV = Guaiacol + GS-HPV I

Names: RXN-10902.c

Source identifiers: MetaCyc RXN-10902, ModelSEED rxn21206
MetaNetX MNXR116581
